(1-hydroxycyclohexan-1-yl)acetyl-CoA lyase
EC 4.1.3.35
Class: Lyases > Carbon-carbon lyases > Oxo-acid-lyases
Systematic name: (1-hydroxycyclohexan-1-yl)acetyl-CoA cyclohexanone-lyase (acetyl-CoA-forming)
Also called: (1-hydroxycyclohexan-1-yl)acetyl-CoA cyclohexanone-lyase

Reaction:
(1-hydroxycyclohexan-1-yl)acetyl-CoA = acetyl-CoA + cyclohexanone

Reactions in KEGG:
(1-Hydroxycyclohexan-1-yl)acetyl-CoA <=> Acetyl-CoA + Cyclohexanone (R02232)

Substrates:
(1-hydroxycyclohexan-1-yl)acetyl-CoA

Products:
acetyl-CoA; cyclohexanone

History:
EC 4.1.3.35 created 1986

References:
Ougham HJ and Trudgill PW. Metabolism of cyclohexaneacetic acid and cyclohexanebutyric acid by Arthrobacter sp. strain CA1. J Bacteriol 150:1172-82 (1982) PMID:7076617
